# phoB regulon

Organism: Escherichia coli str. K-12 substr. MG1655
Source: Abasy Atlas

Activated targets (48):
- pstS (b3728), phosphate ABC transporter - periplasmic binding protein: strong evidence
- psiE (b4030), predicted phosphate starvation-inducible protein: strong evidence
- psiF (b0384), conserved protein: strong evidence
- phnP (b4092), 5-phospho-α-D-ribosyl 1,2-cyclic phosphate phosphodiesterase: strong evidence
- rspR (b1540), DNA-binding transcriptional repressor RspR: strong evidence
- phnF (b4102), PhnF predicted transcriptional regulator: strong evidence
- phnG (b4101), PhnG subunit of methylphosphonate degradation complex: strong evidence
- phnD (b4105), phosphonate ABC transporter - periplasmic binding protein: strong evidence
- phnE (b4104), pseudo: strong evidence
- phnC (b4106), phosphonate ABC transporter - ATP binding subunit: strong evidence
- phnN (b4094), ribose 1,5-bisphosphokinase: strong evidence
- phnO (b4093), aminoalkylphosphonate N-acetyltransferase: strong evidence
- phnL (b4096), PhnL subunit of methylphosphonate degradation complex: strong evidence
- phnM (b4095), RPnTP hydrolase: strong evidence
- phnJ (b4098), carbon-phosphorous lyase: strong evidence
- phnK (b4097), predicted carbon-phosphorous lyase subunit: strong evidence
- phnH (b4100), PhnH subunit of methylphosphonate degradation complex: strong evidence
- phnI (b4099), PhnI subunit of methylphosphonate degradation complex: strong evidence
- gadW (b3515), GadW DNA-binding transcriptional dual regulator: strong evidence
- phoR (b0400), PhoR: strong evidence
- yegH (b2063), putative transport protein: strong evidence
- ompF (b0929), OmpF: strong evidence
- cusB (b0574), copper / silver  efflux system - membrane fusion protein: strong evidence
- tktB (b2465), transketolase II: strong evidence
- rcdB, putative DNA-binding transcriptional regulator YhjC: strong evidence
- ytfK (b4217), conserved protein: strong evidence
- phoQ (b1129), PhoQ sensory histidine kinase: strong evidence
- asr (b1597), acid shock protein: strong evidence
- waaH (b3615), UDP-glucuronate:LPS(HepIII) glycosyltransferase: strong evidence
- phoU (b3724), negative regulator of the pho regulon: strong evidence
- amn (b1982), Amn: strong evidence
- phoA (b0383), PhoA: strong evidence
- phoB (b0399), PhoB transcriptional dual regulator: strong evidence
- gadX (b3516), GadX DNA-binding transcriptional dual regulator: strong evidence
- phoH (b1020), ATP-binding protein: strong evidence
- pstC (b3727), phosphate ABC transporter - membrane subunit: strong evidence
- cusS (b0570), CusS sensory histidine kinase: strong evidence
- cusR (b0571), CusR: strong evidence
- pstB (b3725), phosphate ABC transporter - ATP binding subunit: strong evidence
- argP (b2916), ArgP transcriptional activator: strong evidence
- mipA (b1782), scaffolding protein that interacts with murein polymerase and murein hydrolase: strong evidence
- pstA (b3726), phosphate ABC transporter - membrane subunit: strong evidence
- cusA (b0575), copper / silver efflux system - membrane subunit: strong evidence
- cusC (b0572), copper / silver efflux system - outer membrane porin: strong evidence
- adiC (b4115), AdiC: strong evidence
- yedX (b1970), conserved protein: strong evidence
- cusF (b0573), copper / silver efflux system - periplasmic binding protein and metallochaperone: strong evidence
- phoE (b0241), PhoE: strong evidence

Repressed targets (7):
- eda (b1850), Eda: strong evidence
- prpR (b0330), PrpR DNA-binding transcriptional dual regulator: strong evidence
- sbcC (b0397), ATP-dependent dsDNA exonuclease: strong evidence
- sbcD (b0398), ATP-dependent dsDNA exonuclease: strong evidence
- feaR (b1384), FeaR DNA-binding transcriptional activator: strong evidence
- pitB (b2987), phosphate transporter: strong evidence
- cra (b0080), Cra DNA-binding transcriptional dual regulator: strong evidence

Targets with both effects (5):
- ugpE (b3451), glycerol-3-phosphate ABC transporter - membrane subunit: strong evidence
- ugpA (b3452), glycerol-3-phosphate ABC transporter - membrane subunit: strong evidence
- ugpB (b3453), glycerol-3-phosphate ABC transporter - periplasmic binding protein: strong evidence
- ugpC (b3450), glycerol-3-phosphate ABC transporter -  ATP binding subunit: strong evidence
- ugpQ (b3449), glycerophosphodiester phosphodiesterase, cytosolic: strong evidence

Regulator gene: b0399, DNA-binding transcriptional dual regulator PhoB
